Curated chemical-gene interactions, Comparative Toxicogenomics Database
Organism: Stomoxys calcitrans

Effects on cell and tissue processes:
- the compound results in increased response to odorant, in Arthropod Antennae (PMID 23564737)

Compound: Limonene (MeSH D000077222)
